L-asparagine biosynthesis in Streptococcus pyogenes serotype M5 (strain Manfredo)

Class: Amino-acid biosynthesis

Sub-pathway: L-asparagine from L-aspartate (ammonia route)
Step 1 of 1: Aspartate--ammonia ligase, gene asnA (SpyM50584), UniProt A2RDJ5, EC 6.3.1.1
  L-aspartate + NH4(+) + ATP = L-asparagine + AMP + diphosphate + H(+) [RHEA:11372]
  Location: Cytoplasm
  Evidence for the pathway: by sequence model
